Candidate Homo sapiens genes, from OCR of the figure and alias matching: CXCL1, CXCR2, CTNNB1, SRC, STAT3, JAK2, IL1R2, MMP2, MMP9

Caption: Roles of radiation-induced NF-κB immune modulation leading to cancer metastasis. Exposure to ionizing radiation activates the IκB kinase (IKK) complex, which phosphorylates inhibitor of NF-κB (IκB) proteins, leading to their proteasomal degradation and the subsequent activation of NF-κB. Activated NF-κB triggers the maturation and production of interleukin-1β (IL-1β), and its receptors, IL-1 receptor type I (IL-1RI) and type II (IL-1RII). IL-1RI further activates the IKK complex, creating a positive feedback loop that amplifies NF-κB signaling. On the other hand, IL-1RII activates the Janus kinase 2 (JAK)/signal transducer and activator of transcription 3 (STAT3) pathway, leading to the transcription of matrix metalloproteinase (MMP)-2 and MMP9, which promote tumor metastasis. Additionally, activated NF-κB upregulates MMP2/9 via the receptor-interacting protein kinase 1 (RIP1)/proto-oncogene tyrosine-protein kinase Src/STAT3 signaling pathway, further enhancing tumor metastatic potential. Irradiated tumor-infiltrating T cells-derived exosomes can upregulate β-catenin and NF-κB, inducing Snail expression and transcriptional activation of T cell factor-lymphoid enhancer factor proteins (TCF-LEF) target genes. This results in an upregulation of epithelial-mesenchymal transition (EMT), supporting radioresistant tumor cell survival. Moreover, low-dose radiation increases chemokine C-X-C motif ligand 1 (CXCL1) expression and activates NF-κB signaling to promote EMT, contributing to tumor invasion and metastasis. The figure was created using BioRender (https://BioRender.com)
Paper: Targeting radiotherapy-induced inflammation in cancer metastasis: insights into immune modulation, therapeutic opportunities and radiogenomics. Ee Qian Lee, et al. Front Oncol. 2025;15(NA). PMC12588857, F4
Pathway figure: Radiation-induced NFKB immune modulation leading to cancer metastasis
